# Influenza A virus (IAV)
KEGG network variation map nt06170, Homo sapiens
Category: Disease view; Viral infection

Members:
- EGF-EGFR-RAS-ERK signaling pathway (N00001): EGF -> EGFR -> GRB2 -> SOS -> RAS -> RAF -> MEK -> ERK -> CCND1
- IAV HA to ERK signaling pathway (N00744): HA -> PRKCA -> RAF
- EGF-EGFR-PI3K signaling pathway (N00033): EGF -> EGFR -> PI3K -> PIP3 -> AKT -| BAD
- IAV NS1 to PI3K signaling pathway (N00736): NS1 -> PI3K
- NLRP3 inflammasome signaling pathway (N00742): (NLRP3+PYCARD) -> CASP1 -> (IL1B,IL18,IL33)
- IAV NS1 to NLRP3 inflammasome signaling pathway (N00743): NS1 -| (NLRP3+PYCARD)
- Oligoadenylate synthetase (OAS)/RNase L pathway (N00515): OAS -> 2-5A -> RNASEL
- IAV NS1 to oligoadenylate synthetase (OAS)/RNase L pathway (N00724): NS1 -| OAS
- RIG-I-IRF7/3 signaling pathway (N00469): RNA -> RIGI -> MAVS -> TRAF3 -> (TANK+NAP1+SINTBAD) -> (TBK1+IKBKE) -> (IRF7,IRF3) => (IFNA,IFNB1)
- IAV NS1 to RIG-I-like receptor signaling pathway (N00727): NS1 -| TRIM25 -> RIGI
- IAV NS1 to RIG-I-like receptor signaling pathway (N00728): NS1 -| RIGI
- IAV PB1-F2/PB2 to RIG-I-like receptor signaling pathway (N00732): (PB1F2,PB2) -| MAVS
- IAV PB1-F2/PB2 to RIG-I-like receptor signaling pathway (N00734): (PB1F2+CALCOCO2) -| (TBK1+IKBKE)
- IAV NS1 to RIG-I-like receptor signaling pathway (N00729): NS1 -| IRF3
- RIG-I-NFKB signaling pathway (N00688): RNA -> RIGI -> MAVS -> IKK -> NFKBIA -> NFKB => (IFNA,IFNB1)
- IAV NS1 to RIG-I-like receptor signaling pathway (N00730): NS1 -| NFKB
- PKR-eIF2alpha signaling pathway (N00571): EIF2AK2 -> EIF2S1 -| EIF2B
- IAV NP to PKR-eIF2alpha signaling pathway (N00726): NP -| DNAJB1 -| DNAJC3 -| EIF2AK2
- IAV NS1 to PKR-eIF2alpha signaling pathway (N00725): NS1 -| EIF2AK2
- Type I IFN signaling pathway (N00150): (IFNA,IFNB1) -> (IFNAR1+IFNAR2) -> (JAK1,TYK2) -> (STAT1+STAT2+IRF9) => (IRF7,EIF2AK2)
- IAV NS1 to IFN signaling pathway (N00738): NS1 -> SOCS3 -| (STAT1+STAT2+IRF9)
- MDM2-p21-Cell cycle G1/S (N00066): CDKN2A -| MDM2 -| TP53 => CDKN1A -| (CCND+CDK4/6) -> RB1 // E2F
- IAV M2 to cell cycle G1/S (N00741): M2 -| CCND3
- Intrinsic apoptotic pathway (N00098): (PMAIP1,BBC3,BAD,BCL2L11) -| (BCL2,BCL2L1) -| (BAX,BAK1) -> CYCS == APAF1 -> CASP9 -> (CASP3,CASP7)
- IAV PB1-F2 to intrinsic apoptotic pathway (N00745): PB1F2 == (VDAC1+SLC25A6) -> CYCS
- Nuclear export of mRNA (N00586): SRPK1 -> SRSF1 == NXF1
- IAV NS1 to nuclear export of mRNA (N00746): NS1 -| (NXF1+NXT1+HNRNPUL1+RAE1)

Diseases:
- Influenza (H00398)

Cross-references:
- PATH: hsa05164
- GN: T40035 T40036 T40037 T40038
